One subsystem of Berzins2022 - Crypthecodinium cohnii medium scale model (BioModels MODEL2112300001), a genome-scale metabolic model of Crypthecodinium cohnii: 1 reaction.

reaction | equation | compartment | EC | gene rule | PMID
Dopamine:amet O-methyltransferase | S-Adenosyl-L-methionine + Dopamine <-> S-Adenosyl-L-homocysteine + 3-Methoxytyramine | cytoplasm | 2.1.1.6 | - | -

Subsystem: Betalain biosynthesis